N1a-N2b:*+*-O3a+O3a:C8y-C8y
KEGG reaction class RC01333 (atom-type changes at the reaction centre, the different atoms and the matched atoms)

[Substrate-product pairs]
  Parathion / Aminoparathion
  2,4-Dinitrotoluene / 2-Amino-4-nitrotoluene
  2,4-Dinitrotoluene / 4-Amino-2-nitrotoluene
  Pyrrolnitrin / Aminopyrrolnitrin
  2,4-Diaminotoluene / 2-Amino-4-nitrotoluene
  2,4-Diaminotoluene / 4-Amino-2-nitrotoluene
  4-Amino-2,6-dinitrotoluene / 2,4-Diamino-6-nitrotoluene
  2-Amino-4,6-dinitrotoluene / 2,4-Diamino-6-nitrotoluene
  2-Amino-4,6-dinitrotoluene / 2,6-Diamino-4-nitrotoluene
  2,4-Diamino-6-nitrotoluene / 2,4,6-Triaminotoluene
  2,6-Diamino-4-nitrotoluene / 2,4,6-Triaminotoluene

[Reactions]
  Parathion + 3 Reduced acceptor <=> Aminoparathion + 3 Acceptor + 2 H2O (R05346)
  2,4-Diamino-6-nitrotoluene <=> 2,4,6-Triaminotoluene (R08027)
  2,6-Diamino-4-nitrotoluene <=> 2,4,6-Triaminotoluene (R08030)
  2-Amino-4,6-dinitrotoluene + 3 NADH + 3 H+ <=> 2,6-Diamino-4-nitrotoluene + 3 NAD+ + 2 H2O (R08044)
  2-Amino-4,6-dinitrotoluene + 3 NADH + 3 H+ <=> 2,4-Diamino-6-nitrotoluene + 3 NAD+ + 2 H2O (R08045)
  4-Amino-2,6-dinitrotoluene + 3 NADH + 3 H+ <=> 2,4-Diamino-6-nitrotoluene + 3 NAD+ + 2 H2O (R08046)
  2-Amino-4-nitrotoluene + 3 NADH + 3 H+ <=> 2,4-Diaminotoluene + 3 NAD+ + 2 H2O (R09230)
  2,4-Dinitrotoluene + 3 NADH + 3 H+ <=> 2-Amino-4-nitrotoluene + 3 NAD+ + 2 H2O (R09231)
  2,4-Dinitrotoluene + 3 NADH + 3 H+ <=> 4-Amino-2-nitrotoluene + 3 NAD+ + 2 H2O (R09232)
  4-Amino-2-nitrotoluene + 3 NADH + 3 H+ <=> 2,4-Diaminotoluene + 3 NAD+ + 2 H2O (R09235)
  2-Amino-4-nitrotoluene + 3 NADPH + 3 H+ <=> 2,4-Diaminotoluene + 3 NADP+ + 2 H2O (R09240)
  2,4-Dinitrotoluene + 3 NADPH + 3 H+ <=> 2-Amino-4-nitrotoluene + 3 NADP+ + 2 H2O (R09241)
  2,4-Dinitrotoluene + 3 NADPH + 3 H+ <=> 4-Amino-2-nitrotoluene + 3 NADP+ + 2 H2O (R09242)
  4-Amino-2-nitrotoluene + 3 NADPH + 3 H+ <=> 2,4-Diaminotoluene + 3 NADP+ + 2 H2O (R09243)
  Aminopyrrolnitrin + 2 NADPH + 2 Oxygen + 2 H+ <=> Pyrrolnitrin + 2 NADP+ + 2 H2O (R11107)

[Pathways]
  Staurosporine biosynthesis (rn00404)
  Aminobenzoate degradation (rn00627)
  Nitrotoluene degradation (rn00633)
  Metabolic pathways (rn01100)
  Biosynthesis of secondary metabolites (rn01110)
  Microbial metabolism in diverse environments (rn01120)

[Orthologs]
  aminopyrrolnitrin oxygenase [EC:1.14.13.-] (K19982)
